Pathway figure: Biosynthetic pathway of ansamitocin P-3
Paper: Genome-Scale Metabolic Model of Actinosynnema pretiosum ATCC 31280 and Its Application for Ansamitocin P-3 Production Improvement. Jian Li, et al. Genes (Basel). 2018 Jul;9(7):364. PMC6070911, F1
Text mining of the figure suggests these Homo sapiens genes: GALT, GAL, ACE, ACD

Caption: Biosynthetic pathway of ansamitocin P-3 in Actinosynnema pretiosum. AP-3: ansamitocin P-3; EMP pathway: Embden Meyerhof Parnas pathway; PP pathway: pentose phosphate pathway; G3P: glyceraldehyde 3-phosphate; PEP: phosphoenolpyruvate; DHAP: dihydroxyacetone phosphate; X5P: D-xylulose 5-phosphate; UDP: uridine diphosphate; Gal: alpha-d-Galactose; E4P: erythrose 4-phosphate; S7P: sedoheptulose 7-phosphate; PRPP: 5-phosphoribosyl 1-pyrophosphate; AHBA: 3-amino-5-hydroxybenzoic acid; F6P: fructose-6-phosphate; TCA cycle: tricarboxylic acid cycle.
